# simple sugar transport system permease protein
KEGG ortholog K02057
Symbol: ABC.SS.P

## Functional classification
KEGG Orthology (KO) > Brite Hierarchies > Protein families: signaling and cellular processes > Transporters
Transporters > ABC transporters, prokaryotic type > Saccharide, polyol, and lipid transporters > Putative simple sugar transporter

## Cross-references
COG: COG1172 COG1079
TC: 3.A.1.2
